Causal activity model. Organism: Schizosaccharomyces pombe.

1. DNA-binding transcription activator activity, RNA polymerase II-specific, enabled by atf1 (part of atf1-pcr1 complex) [PMID 15448137]
   input: cgs2 [PMID 15448137]
   occurs in: nucleus [PMID 16823372]
   part of: negative regulation of adenylate cyclase-activating glucose-activated G protein-coupled receptor signaling pathway (part of cellular response to nitrogen starvation) [PMID 15448137]
   indirectly positively regulates (+) step 14 (cgs2 3',5'-cyclic-AMP phosphodiesterase activity) [PMID 15448137]

2. DNA-binding transcription activator activity, RNA polymerase II-specific, enabled by pcr1 (part of atf1-pcr1 complex) [PMID 15448137]
   input: cgs2 [PMID 15448137]
   occurs in: nucleus [PMID 16823372]
   part of: negative regulation of adenylate cyclase-activating glucose-activated G protein-coupled receptor signaling pathway (part of cellular response to nitrogen starvation) [PMID 15448137]
   indirectly positively regulates (+) step 14 (cgs2 3',5'-cyclic-AMP phosphodiesterase activity) [PMID 15448137]

3. G protein-coupled glucose receptor activity, enabled by git3 [PMID 11014802]
   occurs in: plasma membrane [GO_REF:0000033]
   part of: adenylate cyclase-activating glucose-activated G protein-coupled receptor signaling pathway [PMID 11014802]
   small-molecule activator (+): D-glucose (located in extracellular region)
   directly positively regulates (+) step 11 (git3 guanyl-nucleotide exchange factor activity) [PMID 11014802]

4. protein serine/threonine kinase activity, enabled by sck1 [PMID 24297439]
   occurs in: cytosol [PMID 16823372]
   part of: negative regulation of adenylate cyclase-activating glucose-activated G protein-coupled receptor signaling pathway [PMID 24297439]
   directly negatively regulates (-) step 12 (gpa2 adenylate cyclase activator activity) [PMID 24297439]

5. adenylate cyclase binding, enabled by cap1 [GO_REF:0000033]
   occurs in: cytosol [GO_REF:0000111]
   part of: adenylate cyclase-activating glucose-activated G protein-coupled receptor signaling pathway [PMID 1550959]
   is causally upstream of, positive effect (+) step 13 (cyr1 adenylate cyclase activity) [PMID 1550959]

6. protein-folding chaperone binding, enabled by git7 [PMID 22461145]
   occurs in: cytosol [PMID 16823372]
   part of: adenylate cyclase-activating glucose-activated G protein-coupled receptor signaling pathway [PMID 8227198]
   is causally upstream of, positive effect (+) step 7 (hsp90 protein folding chaperone) [PMID 22461145]

7. protein folding chaperone, enabled by hsp90 [PMID 31748520]
   occurs in: cytosol [GO_REF:0000033, PMID 16823372]
   part of: protein folding (part of adenylate cyclase-activating glucose-activated G protein-coupled receptor signaling pathway) [GO_REF:0000033, PMID 11791728, PMID 23664927]
   is causally upstream of, positive effect (+) step 8 (git1 activity) [PMID 21127511]

8. activity of git1 [GO_REF:0000015]
   occurs in: cytosol [PMID 16489217, PMID 16823372]
   part of: adenylate cyclase-activating glucose-activated G protein-coupled receptor signaling pathway [PMID 16489217]
   is causally upstream of, positive effect (+) step 13 (cyr1 adenylate cyclase activity) [PMID 16489217]

9. activity of git11 (part of heterotrimeric G-protein complex) [GO_REF:0000015]
   occurs in: extrinsic component of cytoplasmic side of plasma membrane [GO_REF:0000111]
   part of: adenylate cyclase-activating glucose-activated G protein-coupled receptor signaling pathway [PMID 11238401]
   is causally upstream of, positive effect (+) step 10 (git5 signaling receptor complex adaptor activity) [PMID 11238401]

10. signaling receptor complex adaptor activity, enabled by git5 (part of heterotrimeric G-protein complex) [GO_REF:0000033, PMID 20139237]
   occurs in: extrinsic component of cytoplasmic side of plasma membrane [GO_REF:0000111]
   part of: adenylate cyclase-activating glucose-activated G protein-coupled receptor signaling pathway [PMID 11238401, PMID 20139237, PMID 24928510, PMID 8227198]
   is constitutively upstream of step 12 (gpa2 adenylate cyclase activator activity) [PMID 20139237]; step 11 (git3 guanyl-nucleotide exchange factor activity) [PMID 20139237]

11. guanyl-nucleotide exchange factor activity, enabled by git3 [PMID 11014802]
   occurs in: plasma membrane [GO_REF:0000033]
   part of: adenylate cyclase-activating glucose-activated G protein-coupled receptor signaling pathway [PMID 11014802, PMID 19266076, PMID 24297439, PMID 24928510, PMID 8227198]
   directly positively regulates (+) step 12 (gpa2 adenylate cyclase activator activity) [PMID 11014802]

12. adenylate cyclase activator activity, enabled by gpa2 (part of heterotrimeric G-protein complex) [PMID 15831585, PMID 15925945, PMID 20139237]
   occurs in: extrinsic component of cytoplasmic side of plasma membrane [GO_REF:0000111]
   part of: adenylate cyclase-activating glucose-activated G protein-coupled receptor signaling pathway [PMID 19266076, PMID 20139237]
   directly positively regulates (+) step 13 (cyr1 adenylate cyclase activity) [PMID 15831585, PMID 15925945, PMID 20139237]

13. adenylate cyclase activity, enabled by cyr1 [PMID 21118717]
   ATP(4-) (located in cytosol) => 3',5'-cyclic AMP(1-) (located in cytosol) [PMID 21118717]
   occurs in: cytosol [PMID 16489217]
   part of: adenylate cyclase-activating glucose-activated G protein-coupled receptor signaling pathway [PMID 11238401, PMID 21118717]

14. 3',5'-cyclic-AMP phosphodiesterase activity, enabled by cgs2 [PMID 21118717]
   3',5'-cyclic AMP(1-) (located in cytosol) => adenosine 5'-monophosphate(2-) (located in cytosol) [PMID 21118717]
   occurs in: cytosol [PMID 16823372]
   part of: negative regulation of adenylate cyclase-activating glucose-activated G protein-coupled receptor signaling pathway [PMID 24928510]
   indirectly positively regulates (+) step 15 (cgs1 cAMP-dependent protein kinase inhibitor activity) [PMID 21118717]

15. cAMP-dependent protein kinase inhibitor activity, enabled by cgs1 (part of cAMP-dependent protein kinase complex) [PMID 21869531]
   occurs in: cytosol [GO_REF:0000033, PMID 16823372]
   part of: adenylate cyclase-activating G protein-coupled receptor signaling pathway (part of cellular response to glucose starvation) [PMID 1657594]
   small-molecule inhibitor (-): 3',5'-cyclic AMP(1-) (located in cytosol)
   directly negatively regulates (-) step 16 (pka1 protein serine/threonine kinase activity) [PMID 21869531]

16. protein serine/threonine kinase activity, enabled by pka1 (part of cAMP-dependent protein kinase complex) [PMID 11739717, PMID 35171902]
   occurs in: cytosol [GO_REF:0000033, PMID 16823372, PMID 26443240]
   part of: adenylate cyclase-activating glucose-activated G protein-coupled receptor signaling pathway [PMID 19266076, PMID 24928510]
   indirectly negatively regulates (-) step 17 (rst2 DNA-binding transcription activator activity, RNA polymerase II-specific) [PMID 11739717]

17. DNA-binding transcription activator activity, RNA polymerase II-specific, enabled by rst2 [PMID 28934464]
   input: fbp1 [PMID 28934464]
   occurs in: nucleus [PMID 10759889, PMID 11739717, PMID 16823372, PMID 20634885, PMID 21118717, PMID 21879336, PMID 33400299]
   part of: positive regulation of transcription by RNA polymerase II (part of positive regulation of gluconeogenesis) [PMID 11739717, PMID 24155978]
   indirectly positively regulates (+) step 18 (fbp1 fructose 1,6-bisphosphate 1-phosphatase activity) [PMID 11739717]

18. fructose 1,6-bisphosphate 1-phosphatase activity, enabled by fbp1 [GO_REF:0000033, PMID 2987220]
   occurs in: cytosol [GO_REF:0000033, PMID 16823372]
   part of: gluconeogenesis [GO_REF:0000024, GO_REF:0000033]
Other statements:
- extracellular region

Gene products: atf1, cap1, cgs1, cgs2, cyr1, fbp1, git1, git11, git3, git5, git7, gpa2, hsp90, pcr1, pka1, rst2, sck1

Model: adenylate cyclase-activating G protein-coupled receptor signaling pathway (GO:0007189)